Relations of Homo sapiens AGBL1 in Comparative Toxicogenomics Database, through Pathway Commons
Pathway Commons computed the links between genes from records about chemicals. Many just mean that two genes share a chemical or a treatment in the cited papers.

AGBL1 has its expression controlled by NOG [PMID 27188386].
AGBL1 is affected by benzo[a]pyrene [PMID 27901495, 30157460]; bisphenol A [PMID 31601247]; dorsomorphin [PMID 27188386]; fulvestrant [PMID 31601247]; methylmercury chloride [PMID 26272509, 27188386, 28001369]; silicon dioxide [PMID 23806026]; sodium arsenite [PMID 29361514, 34032870]; trichostatin A [PMID 24935251, 26272509, 27188386]; valproic acid [PMID 23179753, 24383497, 26272509, 27188386, 28001369, 29154799]; vorinostat [PMID 26272509, 27188386].